MetaCyc pathway class: Thiocyanate Degradation

ModelSEED biochemistry holds 3 reactions in this class.

Broader classes: Degradation/Utilization/Assimilation-Other; Degradation/Utilization/Assimilation

Pathways whose reactions all fall in this class (2):
- thiocyanate degradation I (1 reactions)
- thiocyanate degradation II (2 reactions)